Organism: Thermosynechococcus vestitus (strain NIES-2133 / IAM M-273 / BP-1)

Sub-pathway: (R)-pantoate from 3-methyl-2-oxobutanoate
Step 1 of 2: 3-methyl-2-oxobutanoate hydroxymethyltransferase, gene panB (tlr0279), UniProt Q8DM44, EC 2.1.2.11
  (6R)-5,10-methylene-5,6,7,8-tetrahydrofolate + 3-methyl-2-oxobutanoate + H2O = 2-dehydropantoate + (6S)-5,6,7,8-tetrahydrofolate [RHEA:11824]
  Cofactors: Mg(2+)
  Location: Cytoplasm
  Evidence for the pathway: by sequence model

Sub-pathway: (R)-pantothenate from (R)-pantoate and beta-alanine
Step 1 of 1: Bifunctional pantoate ligase/cytidylate kinase, gene panC/cmk (tll2450), UniProt Q8DG73, EC 6.3.2.1, 2.7.4.25
  (R)-pantoate + beta-alanine + ATP = (R)-pantothenate + AMP + diphosphate + H(+) [RHEA:10912]
  CMP + ATP = CDP + ADP [RHEA:11600]
  dCMP + ATP = dCDP + ADP [RHEA:25094]
  Location: Cytoplasm
  Evidence for the pathway: by sequence model

Pathway: (R)-pantothenate biosynthesis (cofactor biosynthesis) in Thermosynechococcus vestitus (strain NIES-2133 / IAM M-273 / BP-1).
